IMP biosynthesis via de novo pathway in Rhodopseudomonas palustris (strain BisA53)

Class: Purine metabolism

Sub-pathway: 5-amino-1-(5-phospho-D-ribosyl)imidazole from N(2)-formyl-N(1)-(5-phospho-D-ribosyl)glycinamide
Step 1 of 2: Phosphoribosylformylglycinamidine synthase subunit PurL, gene purL (RPE_1613), UniProt Q07R72, EC 6.3.5.3
  N(2)-formyl-N(1)-(5-phospho-beta-D-ribosyl)glycinamide + L-glutamine + ATP + H2O = 2-formamido-N(1)-(5-O-phospho-beta-D-ribosyl)acetamidine + L-glutamate + ADP + phosphate + H(+) [RHEA:17129]
  Location: Cytoplasm
  Evidence for the pathway: by sequence model
